solifenacin
Type: synthetic organic, approved drug

Targets:
M1 receptor [CHRM1] (antagonist; pIC50 7.2; human; PMID 21524581)
M1 receptor [CHRM1] (antagonist, non-selective; pKi 7.6; human; PMID 12122494, 20590605)
M1 receptor [Chrm1] (antagonist, non-selective; pKi 8.0; rat; PMID 16220976)
M2 receptor [CHRM2] (antagonist; pIC50 6.2; human; PMID 21524581)
M2 receptor [CHRM2] (antagonist, non-selective; pKi 6.9-7.1; human; PMID 12122494, 20590605)
M3 receptor [CHRM3] (antagonist; pIC50 6.9; human; PMID 21524581)
M3 receptor [CHRM3] (antagonist, non-selective; pKi 7.7-8.0; human; PMID 12122494, 20590605)
M4 receptor [CHRM4] (antagonist, non-selective; pKi 6.8; human; PMID 20590605)
M5 receptor [CHRM5] (antagonist, non-selective; pKi 7.2; human; PMID 20590605)